A pathway curated in 10 organisms.

Members:
- Flavonoid-6-hydroxylase (EC 1.14.14.-), 2 proteins: genkwanin + reduced [NADPH--hemoprotein reductase] + O2 = scutellarein 7-methyl ether + oxidized [NADPH--hemoprotein reductase] + H2O; (2S)-sakuranetin + reduced [NADPH--hemoprotein reductase] + O2 = (2S)-7-methylcarthamidin + oxidized [NADPH--hemoprotein reductase] + H2O + H(+); apigenin 4',7-dimethyl ether + reduced [NADPH--hemoprotein reductase] + O2 = ladanein + oxidized [NADPH--hemoprotein reductase] + H2O + H(+); (2S)-naringenin 4',7-dimethyl ether + reduced [NADPH--hemoprotein reductase] + O2 = (2S)-carthamidin-4',7-dimethyl ether + oxidized [NADPH--hemoprotein reductase] + H2O + H(+)
- Myricetin 7/4'-O-methyltransferase 2 (EC 2.1.1.-, 2.1.1.82, 2.1.1.155), 2 proteins: quercetin + S-adenosyl-L-methionine = rhamnetin + S-adenosyl-L-homocysteine + H(+); kaempferol + S-adenosyl-L-methionine = kaempferide + S-adenosyl-L-homocysteine + H(+); myricetin + S-adenosyl-L-methionine = 7-O-methylmyricetin + S-adenosyl-L-homocysteine + H(+); kaempferide + S-adenosyl-L-methionine = 7,4'-O-dimethylkaempferol + S-adenosyl-L-homocysteine + H(+); isorhamnetin + S-adenosyl-L-methionine = 3',4'-O-dimethylquercetin + S-adenosyl-L-homocysteine + 2 H(+); 3',4',5,7-tetrahydroxy-3-methoxyflavone + S-adenosyl-L-methionine = 3',4',5-trihydroxy-3,7-dimethoxyflavone + S-adenosyl-L-homocysteine + H(+); rhamnetin + S-adenosyl-L-methionine = 7,4'-O-dimethylquercetin + S-adenosyl-L-homocysteine + H(+); syringetin + S-adenosyl-L-methionine = 7,3',5'-O-trimethylmyricetin + S-adenosyl-L-homocysteine + H(+); 3',4',5'-O-trimethylmyricetin + S-adenosyl-L-methionine = 7,3',4',5'-O-tetramethylmyricetin + S-adenosyl-L-homocysteine
- Myricetin 3-O-methyltransferase 3 (EC 2.1.1.-, 2.1.1.76), 2 proteins: kaempferol + S-adenosyl-L-methionine = 3-O-methylkaempferol + S-adenosyl-L-homocysteine + H(+); quercetin + S-adenosyl-L-methionine = 3',4',5,7-tetrahydroxy-3-methoxyflavone + S-adenosyl-L-homocysteine + H(+); myricetin + S-adenosyl-L-methionine = 3-O-methylmyricetin + S-adenosyl-L-homocysteine + H(+); kaempferide + S-adenosyl-L-methionine = 3,4'-O-dimethylkaempferol + S-adenosyl-L-homocysteine + H(+); isorhamnetin + S-adenosyl-L-methionine = 3,3'-O-dimethylquercetin + S-adenosyl-L-homocysteine + H(+); rhamnetin + S-adenosyl-L-methionine = 3',4',5-trihydroxy-3,7-dimethoxyflavone + S-adenosyl-L-homocysteine + H(+); laricitrin + S-adenosyl-L-methionine = 3,3'-O-dimethylmyricetin + S-adenosyl-L-homocysteine + H(+); syringetin + S-adenosyl-L-methionine = 3,3',5'-O-trimethylmyricetin + S-adenosyl-L-homocysteine + H(+)
- Myricetin 3-O-glucosyl 1,2-rhamnoside 6'-O-caffeoyltransferase AT1 (EC 2.3.1.-), 1 protein: myricetin 3-O-[beta-D-glucosyl-(1->2)-alpha-L-rhamnoside] + (E)-caffeoyl-CoA = myricetin 3-O-[(6-O-(E)-caffeoyl-beta-D-glucosyl)-(1->2)-alpha-L-rhamnoside] + CoA
- Myricetin 3-O-glucosyl 1,2-rhamnoside 6'-O-caffeoyltransferase AT2 (EC 2.3.1.-), 1 protein: myricetin 3-O-[beta-D-glucosyl-(1->2)-alpha-L-rhamnoside] + (E)-caffeoyl-CoA = myricetin 3-O-[(6-O-(E)-caffeoyl-beta-D-glucosyl)-(1->2)-alpha-L-rhamnoside] + CoA
- Flavonoid 3'-monooxygenase CYP75B137 (EC 1.14.14.82), 1 protein: a 3'-unsubstituted flavone + reduced [NADPH--hemoprotein reductase] + O2 = a 3'-hydroxyflavone + oxidized [NADPH--hemoprotein reductase] + H2O + H(+); (2S)-naringenin + reduced [NADPH--hemoprotein reductase] + O2 = (S)-eriodictyol + oxidized [NADPH--hemoprotein reductase] + H2O + H(+); (2R,3R)-dihydrokaempferol + reduced [NADPH--hemoprotein reductase] + O2 = (2R,3R)-dihydroquercetin + oxidized [NADPH--hemoprotein reductase] + H2O + H(+); kaempferol + reduced [NADPH--hemoprotein reductase] + O2 = quercetin + oxidized [NADPH--hemoprotein reductase] + H2O + H(+)
- Flavonoid 3',5'-hydroxylase CYP75B138 (EC 1.14.14.81), 1 protein: a 3',5'-unsubstituted flavanone + 2 reduced [NADPH--hemoprotein reductase] + 2 O2 = a 3',5'-dihydroxyflavanone + 2 oxidized [NADPH--hemoprotein reductase] + 2 H2O + 2 H(+); a 3',5'-unsubstituted flavanone + reduced [NADPH--hemoprotein reductase] + O2 = a 3'-hydroxy,5'-unsubstituted flavanone + oxidized [NADPH--hemoprotein reductase] + H2O + H(+); a 3'-hydroxy,5'-unsubstituted flavanone + reduced [NADPH--hemoprotein reductase] + O2 = a 3',5'-dihydroxyflavanone + oxidized [NADPH--hemoprotein reductase] + H2O + H(+); (2S)-naringenin + 2 reduced [NADPH--hemoprotein reductase] + 2 O2 = (2S)-dihydrotricetin + 2 oxidized [NADPH--hemoprotein reductase] + 2 H2O + 2 H(+); (2S)-naringenin + reduced [NADPH--hemoprotein reductase] + O2 = (S)-eriodictyol + oxidized [NADPH--hemoprotein reductase] + H2O + H(+); (S)-eriodictyol + reduced [NADPH--hemoprotein reductase] + O2 = (2S)-dihydrotricetin + oxidized [NADPH--hemoprotein reductase] + H2O + H(+); (2R,3R)-dihydrokaempferol + 2 reduced [NADPH--hemoprotein reductase] + 2 O2 = (2R,3R)-dihydromyricetin + 2 oxidized [NADPH--hemoprotein reductase] + 2 H2O + 2 H(+); (2R,3R)-dihydrokaempferol + reduced [NADPH--hemoprotein reductase] + O2 = (2R,3R)-dihydroquercetin + oxidized [NADPH--hemoprotein reductase] + H2O + H(+); (2R,3R)-dihydroquercetin + reduced [NADPH--hemoprotein reductase] + O2 = (2R,3R)-dihydromyricetin + oxidized [NADPH--hemoprotein reductase] + H2O + H(+); kaempferol + 2 reduced [NADPH--hemoprotein reductase] + 2 O2 = myricetin + 2 oxidized [NADPH--hemoprotein reductase] + 2 H2O + 2 H(+); kaempferol + reduced [NADPH--hemoprotein reductase] + O2 = quercetin + oxidized [NADPH--hemoprotein reductase] + H2O + H(+); quercetin + reduced [NADPH--hemoprotein reductase] + O2 = myricetin + oxidized [NADPH--hemoprotein reductase] + H2O + H(+)
- Flavanone 3-dioxygenase F3H1 (EC 1.14.11.9), 1 protein: a (2S)-flavan-4-one + 2-oxoglutarate + O2 = a (2R,3R)-dihydroflavonol + succinate + CO2; (2S)-naringenin + 2-oxoglutarate + O2 = (2R,3R)-dihydrokaempferol + succinate + CO2; (S)-eriodictyol + 2-oxoglutarate + O2 = (2R,3R)-dihydroquercetin + succinate + CO2
- Flavanone 3-dioxygenase F3H2 (EC 1.14.11.9), 1 protein: a (2S)-flavan-4-one + 2-oxoglutarate + O2 = a (2R,3R)-dihydroflavonol + succinate + CO2; (2S)-naringenin + 2-oxoglutarate + O2 = (2R,3R)-dihydrokaempferol + succinate + CO2; (S)-eriodictyol + 2-oxoglutarate + O2 = (2R,3R)-dihydroquercetin + succinate + CO2
- Flavonol synthase 1 (EC 1.14.20.6), 1 protein: a (2R,3R)-dihydroflavonol + 2-oxoglutarate + O2 = a flavonol + succinate + CO2 + H2O; (2R,3R)-dihydrokaempferol + 2-oxoglutarate + O2 = kaempferol + succinate + CO2 + H2O + H(+); (2R,3R)-dihydroquercetin + 2-oxoglutarate + O2 = quercetin + succinate + CO2 + H2O + H(+); (2R,3R)-dihydromyricetin + 2-oxoglutarate + O2 = myricetin + succinate + CO2 + H2O + H(+)
- Myricetin 3-O-rhamnoside 1,2-glucosyltransferase UGT709G2 (EC 2.4.1.-), 1 protein: myricetin 3-O-alpha-L-rhamnoside + UDP-alpha-D-glucose = myricetin 3-O-[beta-D-glucosyl-(1->2)-alpha-L-rhamnoside] + UDP + H(+)
- Myricetin 3-O-rhamnosyltransferase UGT77B2 (EC 2.4.1.-), 1 protein: myricetin + UDP-beta-L-rhamnose = myricetin 3-O-alpha-L-rhamnoside + UDP + H(+)
- Flavonol 3-O-glucosyltransferase F3GT2 (EC 2.4.1.91), 1 protein: a flavonol + UDP-alpha-D-glucose = a flavonol 3-O-beta-D-glucoside + UDP + H(+)
- Isovitexin/isoorientin synthase UF6CGT1 (EC 2.4.1.-), 1 protein: apigenin + UDP-alpha-D-glucose = isovitexin + UDP + H(+); luteolin + UDP-alpha-D-glucose = isoorientin + UDP + H(+)
- Flavonoid 7-O-methyltransferase 1A (EC 2.1.1.-, 2.1.1.232), 1 protein: apigenin + S-adenosyl-L-methionine = genkwanin + S-adenosyl-L-homocysteine + H(+); luteolin + S-adenosyl-L-methionine = luteolin 7-methyl ether + S-adenosyl-L-homocysteine + H(+); quercetin + S-adenosyl-L-methionine = rhamnetin + S-adenosyl-L-homocysteine + H(+); (2S)-naringenin + S-adenosyl-L-methionine = (2S)-sakuranetin + S-adenosyl-L-homocysteine + H(+); kaempferol + S-adenosyl-L-methionine = kaempferol 7-methyl ether + S-adenosyl-L-homocysteine + H(+); isorhamnetin + S-adenosyl-L-methionine = rhamnacene + S-adenosyl-L-homocysteine + H(+); 4',7,8-trihydroxyflavone + S-adenosyl-L-methionine = 4',8-dihydroxy-7-methoxyflavone + S-adenosyl-L-homocysteine; scutellarein + S-adenosyl-L-methionine = scutellarein 7-methyl ether + S-adenosyl-L-homocysteine
- Flavonoid 7-O-methyltransferase 1B (EC 2.1.1.-, 2.1.1.232), 1 protein: scutellarein + S-adenosyl-L-methionine = scutellarein 7-methyl ether + S-adenosyl-L-homocysteine; 4',7,8-trihydroxyflavone + S-adenosyl-L-methionine = 4',8-dihydroxy-7-methoxyflavone + S-adenosyl-L-homocysteine; isorhamnetin + S-adenosyl-L-methionine = rhamnacene + S-adenosyl-L-homocysteine + H(+); kaempferol + S-adenosyl-L-methionine = kaempferol 7-methyl ether + S-adenosyl-L-homocysteine + H(+); (2S)-naringenin + S-adenosyl-L-methionine = (2S)-sakuranetin + S-adenosyl-L-homocysteine + H(+); quercetin + S-adenosyl-L-methionine = rhamnetin + S-adenosyl-L-homocysteine + H(+); apigenin + S-adenosyl-L-methionine = genkwanin + S-adenosyl-L-homocysteine + H(+); luteolin + S-adenosyl-L-methionine = luteolin 7-methyl ether + S-adenosyl-L-homocysteine + H(+)
- 8-hydroxyquercetin 8-O-methyltransferase (EC 2.1.1.88, 2.1.1.-), 1 protein: 3,3',4',5,7,8-hexahydroxyflavone + S-adenosyl-L-methionine = 3,3',4',5,7-pentahydroxy-8-methoxyflavone + S-adenosyl-L-homocysteine + H(+); 4',7,8-trihydroxyflavone + S-adenosyl-L-methionine = 4',7-dihydroxy-8-methoxyflavone + S-adenosyl-L-homocysteine + H(+); 8-hydroxy-7-methoxyflavone + S-adenosyl-L-methionine = 7,8-dimethoxyflavone + S-adenosyl-L-homocysteine + H(+)
- Flavonoid 3'-O-methyltransferase 3 (EC 2.1.1.42, 2.1.1.-), 1 protein: quercetin + S-adenosyl-L-methionine = isorhamnetin + S-adenosyl-L-homocysteine + H(+); luteolin + S-adenosyl-L-methionine = chrysoeriol + S-adenosyl-L-homocysteine + H(+); a 3'-hydroxyflavone + S-adenosyl-L-methionine = a 3'-methoxyflavone + S-adenosyl-L-homocysteine + H(+); rhamnetin + S-adenosyl-L-methionine = rhamnacene + S-adenosyl-L-homocysteine + H(+); 3',4',7,8-tetrahydroxyflavone + S-adenosyl-L-methionine = 4',7,8-trihydroxy-3'-methoxyflavone-7-olate + S-adenosyl-L-homocysteine + H(+); taxifolin + S-adenosyl-L-methionine = taxifolin 3'-methyl ether + S-adenosyl-L-homocysteine + H(+)
- Flavonoid 4'-O-methyltransferase 4 (EC 2.1.1.-, 2.1.1.75, 2.1.1.155), 1 protein: apigenin + S-adenosyl-L-methionine = acacetin + S-adenosyl-L-homocysteine + H(+); kaempferol + S-adenosyl-L-methionine = kaempferide + S-adenosyl-L-homocysteine + H(+); isorhamnetin + S-adenosyl-L-methionine = 3',4'-O-dimethylquercetin + S-adenosyl-L-homocysteine + 2 H(+); scutellarein + S-adenosyl-L-methionine = scutellarein 4'-methyl ether + S-adenosyl-L-homocysteine + H(+); (2S)-naringenin + S-adenosyl-L-methionine = (2S)-naringenin 4'-methyl ether + S-adenosyl-L-homocysteine + H(+); 4',7,8-trihydroxyflavone + S-adenosyl-L-methionine = 7,8-dihydroxy-4'-methoxyflavone + S-adenosyl-L-homocysteine + H(+); taxifolin + S-adenosyl-L-methionine = taxifolin 4'-methyl ether + S-adenosyl-L-homocysteine + H(+)
- Oxoglutarate-dependent flavonoid 7-O-demethylase 1 (EC 1.14.13.-), 1 protein: gardenin B + 2-oxoglutarate + O2 = nevadensin + formaldehyde + succinate + CO2 + H(+); 8-hydroxysalvigenin + 2-oxoglutarate + O2 = pilosin + formaldehyde + succinate + CO2
- Flavonoid 8-hydroxylase 1, chloroplastic (EC 1.14.15.-), 1 protein: salvigenin + 2 reduced [2Fe-2S]-[ferredoxin] + O2 + 2 H(+) = 8-hydroxysalvigenin + 2 oxidized [2Fe-2S]-[ferredoxin] + H2O
- Flavonoid 8-hydroxylase 2, chloroplastic (EC 1.14.15.-), 1 protein: salvigenin + 2 reduced [2Fe-2S]-[ferredoxin] + O2 + 2 H(+) = 8-hydroxysalvigenin + 2 oxidized [2Fe-2S]-[ferredoxin] + H2O
- Flavonoid 8-O-methyltransferase 1 (EC 2.1.1.-), 1 protein: an 8-hydroxyflavone + S-adenosyl-L-methionine = an 8-methoxyflavone + S-adenosyl-L-homocysteine + H(+); 4',7,8-trihydroxyflavone + S-adenosyl-L-methionine = 4',7-dihydroxy-8-methoxyflavone + S-adenosyl-L-homocysteine + H(+); 7,8-dihydroxyflavone + S-adenosyl-L-methionine = 7-hydroxy-8-methoxyflavone + S-adenosyl-L-homocysteine + H(+); 3',4',7,8-tetrahydroxyflavone + S-adenosyl-L-methionine = 3',4,7-trihydroxy-8-methoxyflavone + S-adenosyl-L-homocysteine + H(+)
- Flavonoid 7-O-methyltransferase 1 (EC 2.1.1.-, 2.1.1.232), 1 protein: (2S)-naringenin + S-adenosyl-L-methionine = (2S)-sakuranetin + S-adenosyl-L-homocysteine + H(+); scutellarein + S-adenosyl-L-methionine = scutellarein 7-methyl ether + S-adenosyl-L-homocysteine; apigenin + S-adenosyl-L-methionine = genkwanin + S-adenosyl-L-homocysteine + H(+); luteolin + S-adenosyl-L-methionine = luteolin 7-methyl ether + S-adenosyl-L-homocysteine + H(+); chrysoeriol + S-adenosyl-L-methionine = velutin + S-adenosyl-L-homocysteine; diosmetin + S-adenosyl-L-methionine = luteolin 4',7-dimethyl ether + S-adenosyl-L-homocysteine; acacetin + S-adenosyl-L-methionine = apigenin 4',7-dimethyl ether + S-adenosyl-L-homocysteine; scutellarein 4'-methyl ether + S-adenosyl-L-methionine = ladanein + S-adenosyl-L-homocysteine
- Flavonoid 7-O-methyltransferase 2 (EC 2.1.1.-, 2.1.1.232), 1 protein: scutellarein 4'-methyl ether + S-adenosyl-L-methionine = ladanein + S-adenosyl-L-homocysteine; acacetin + S-adenosyl-L-methionine = apigenin 4',7-dimethyl ether + S-adenosyl-L-homocysteine; diosmetin + S-adenosyl-L-methionine = luteolin 4',7-dimethyl ether + S-adenosyl-L-homocysteine; chrysoeriol + S-adenosyl-L-methionine = velutin + S-adenosyl-L-homocysteine; (2S)-naringenin + S-adenosyl-L-methionine = (2S)-sakuranetin + S-adenosyl-L-homocysteine + H(+); apigenin + S-adenosyl-L-methionine = genkwanin + S-adenosyl-L-homocysteine + H(+); luteolin + S-adenosyl-L-methionine = luteolin 7-methyl ether + S-adenosyl-L-homocysteine + H(+); scutellarein + S-adenosyl-L-methionine = scutellarein 7-methyl ether + S-adenosyl-L-homocysteine
- Flavonoid 4'-O-methyltransferase 3 (EC 2.1.1.-), 1 protein: scutellarein 7-methyl ether + S-adenosyl-L-methionine = ladanein + S-adenosyl-L-homocysteine + H(+); cirsimaritin + S-adenosyl-L-methionine = salvigenin + S-adenosyl-L-homocysteine + H(+); cirsiliol + S-adenosyl-L-methionine = eupatorin + S-adenosyl-L-homocysteine + H(+); genkwanin + S-adenosyl-L-methionine = apigenin 4',7-dimethyl ether + S-adenosyl-L-homocysteine
- Flavonoid 6-O-methyltransferase 4 (EC 2.1.1.-), 1 protein: ladanein + S-adenosyl-L-methionine = salvigenin + S-adenosyl-L-homocysteine + H(+); scutellarein 7-methyl ether + S-adenosyl-L-methionine = cirsimaritin + S-adenosyl-L-homocysteine + H(+)
- Flavonoid 4'-O-methyltransferase 5 (EC 2.1.1.-), 1 protein: genkwanin + S-adenosyl-L-methionine = apigenin 4',7-dimethyl ether + S-adenosyl-L-homocysteine; cirsiliol + S-adenosyl-L-methionine = eupatorin + S-adenosyl-L-homocysteine + H(+); cirsimaritin + S-adenosyl-L-methionine = salvigenin + S-adenosyl-L-homocysteine + H(+); scutellarein 7-methyl ether + S-adenosyl-L-methionine = ladanein + S-adenosyl-L-homocysteine + H(+); (2S)-sakuranetin + S-adenosyl-L-methionine = (2S)-naringenin 4',7-dimethyl ether + S-adenosyl-L-homocysteine + H(+)
- Flavonoid 6-O-methyltransferase 6 (EC 2.1.1.-), 1 protein: ladanein + S-adenosyl-L-methionine = salvigenin + S-adenosyl-L-homocysteine + H(+); scutellarein 7-methyl ether + S-adenosyl-L-methionine = cirsimaritin + S-adenosyl-L-homocysteine + H(+)
- Cation-dependent phenylpropanoid and flavonoid 8-O-methyltransferase 1 (EC 2.1.1.-), 1 protein: an 8-hydroxyflavone + S-adenosyl-L-methionine = an 8-methoxyflavone + S-adenosyl-L-homocysteine + H(+); 4',7,8-trihydroxyflavone + S-adenosyl-L-methionine = 4',7-dihydroxy-8-methoxyflavone + S-adenosyl-L-homocysteine + H(+); 3',4',7,8-tetrahydroxyflavone + S-adenosyl-L-methionine = 3',4,7-trihydroxy-8-methoxyflavone + S-adenosyl-L-homocysteine + H(+); 3',4',7-trihydroxyflavone + S-adenosyl-L-methionine = 4',7-dihydroxy-3'-methoxyflavone + S-adenosyl-L-homocysteine + H(+)
- Flavonoid 3'-O-methyltransferase FOMT (EC 2.1.1.-), 1 protein: 3',5-dihydroxy-3,4',7-trimethoxyflavone + S-adenosyl-L-methionine = 5-hydroxy-3,7,3',4'-tetramethoxyflavone + S-adenosyl-L-homocysteine + H(+)
- Flavone 3'-O-methyltransferase OMT1 (EC 2.1.1.42), 1 protein: (E)-5-hydroxyferulate + S-adenosyl-L-methionine = (E)-sinapate + S-adenosyl-L-homocysteine + H(+); luteolin + S-adenosyl-L-methionine = chrysoeriol + S-adenosyl-L-homocysteine + H(+); quercetin + S-adenosyl-L-methionine = isorhamnetin + S-adenosyl-L-homocysteine + H(+); (E)-caffeate + S-adenosyl-L-methionine = (E)-ferulate + S-adenosyl-L-homocysteine + H(+); a 3'-hydroxyflavone + S-adenosyl-L-methionine = a 3'-methoxyflavone + S-adenosyl-L-homocysteine + H(+)
- Flavone 3'-O-methyltransferase OMT2 (EC 2.1.1.42), 1 protein: (E)-5-hydroxyferulate + S-adenosyl-L-methionine = (E)-sinapate + S-adenosyl-L-homocysteine + H(+); luteolin + S-adenosyl-L-methionine = chrysoeriol + S-adenosyl-L-homocysteine + H(+); quercetin + S-adenosyl-L-methionine = isorhamnetin + S-adenosyl-L-homocysteine + H(+); (E)-caffeate + S-adenosyl-L-methionine = (E)-ferulate + S-adenosyl-L-homocysteine + H(+); a 3'-hydroxyflavone + S-adenosyl-L-methionine = a 3'-methoxyflavone + S-adenosyl-L-homocysteine + H(+)
- Myricetin 3'/5'-O-methyltransferase 1 (EC 2.1.1.267, 2.1.1.-), 1 protein: myricetin + S-adenosyl-L-methionine = laricitrin + S-adenosyl-L-homocysteine + H(+); laricitrin + S-adenosyl-L-methionine = syringetin + S-adenosyl-L-homocysteine + H(+); a 3'-hydroxyflavone + S-adenosyl-L-methionine = a 3'-methoxyflavone + S-adenosyl-L-homocysteine + H(+); a 5'-hydroxy-3'-methoxyflavone + S-adenosyl-L-methionine = a 3',5'-dimethoxyflavone + S-adenosyl-L-homocysteine + H(+); quercetin + S-adenosyl-L-methionine = isorhamnetin + S-adenosyl-L-homocysteine + H(+); rhamnetin + S-adenosyl-L-methionine = rhamnacene + S-adenosyl-L-homocysteine + H(+); 3',4',5,7-tetrahydroxy-3-methoxyflavone + S-adenosyl-L-methionine = 3,3'-O-dimethylquercetin + S-adenosyl-L-homocysteine + H(+)
- Myricetin 3'-O-methyltransferase 4 (EC 2.1.1.267), 1 protein: myricetin + S-adenosyl-L-methionine = laricitrin + S-adenosyl-L-homocysteine + H(+)
- Isoflavone 3'-O-methyltransferase 4 (EC 2.1.1.398), 1 protein: a 3'-hydroxyisoflavone + S-adenosyl-L-methionine = a 3'-methoxyisoflavone + S-adenosyl-L-homocysteine + H(+); luteolin + S-adenosyl-L-methionine = chrysoeriol + S-adenosyl-L-homocysteine + H(+); quercetin + S-adenosyl-L-methionine = isorhamnetin + S-adenosyl-L-homocysteine + H(+); 3',4',7-trihydroxyisoflavone + S-adenosyl-L-methionine = 7,4'-dihydroxy-3'-methoxyisoflavone-7-olate + S-adenosyl-L-homocysteine + H(+)
- Flavonol-3-O-rhamnosyltransferase (EC 2.4.1.-), 1 protein: kaempferol + UDP-beta-L-rhamnose = kaempferol 3-O-alpha-L-rhamnoside + UDP + H(+); quercetin + UDP-beta-L-rhamnose = quercitrin + UDP + H(+)
- Flavonol 3-O-glucosyltransferase (EC 2.4.1.91), 1 protein: a flavonol + UDP-alpha-D-glucose = a flavonol 3-O-beta-D-glucoside + UDP + H(+); quercetin + UDP-alpha-D-glucose = quercetin 3-O-beta-D-glucoside + UDP + H(+)
- Flavonol 7-O-rhamnosyltransferase (EC 2.4.1.-), 1 protein: quercitrin + UDP-beta-L-rhamnose = quercetin 3,7-bis-O-alpha-L-rhamnoside + UDP + H(+); quercetin 3-O-beta-D-glucoside + UDP-beta-L-rhamnose = quercetin 3-O-beta-D-glucoside-7-O-alpha-L-rhamnoside + UDP + H(+)

Pathway: Flavonoid metabolism.
